LexA regulon
Listeria welshimeri serovar 6b str. SLCC5334, RegPrecise 3

Biological process: SOS response
Effector: DNA damage
Regulator family: LexA
Regulator locus tag: lwe1317
Regulog: LexA - Listeriaceae
Regulator type: Transcription factor
Regulation mode: repressor
Size: 22 genes in 10 operons
Method: comparative genomics reconstruction; positions are relative to the first gene's start codon

Regulated operons:
- yhaO-yhaN-yhaM. Site: TAATAAGAACGTATATTCGGTTTT at -39 (score 5.9). Genes: yhaO (lwe2239): Predicted DNA double-strand break repair protein; yhaN (lwe2238): Putative DNA double-strand break repair ATPase; yhaM (lwe2237): Predicted 3'-5' exoribonuclease.
- dinP. Site: GATTAAGAACGTTTGTTCGATTTT at -41 (score 5.3). Genes: dinP (lwe1994): DNA polymerase IV (EC 2.7.7.7).
- lmo2675-uvrX. Site: AAAATAGAACGCTTGTTCGTATAA at -72 (score 5.1). Genes: lmo2675 (lwe2624): Conserved hypothetical protein; uvrX (lwe2625): Predicted UV-damage repair protein UvrX.
- addB-addA-yisK-PF07457. Site: AAATAAAAACATATGTTCGGTGGT at -30 (score 5.8). Genes: addB (lwe2283): ATP-dependent nuclease, subunit B; addA (lwe2282): ATP-dependent nuclease, subunit A; yisK (lwe2281): Conserved hypothetical protein; PF07457 (lwe2280): Conserved hypothetical protein.
- uvrB-uvrA. Site: AAATACGAAAATATGTTCGGTTTT at -166 (score 6.4). Genes: uvrB (lwe2437): Excinuclease ABC, subunit B; uvrA (lwe2436): Excinuclease ABC, subunit A.
- recA. Site: AAATACGAATAAATGTTCGCTTTT at -143 (score 6.3). Genes: recA (lwe1414): DNA recombinase A.
- lexA-guaA. Sites: CAAAAAGAATGTATGTTCGCTTTT at -146 (score 5.9); AAAAACGAACCTTTGTTTGCATAT at -84 (score 5.6). Genes: lexA (lwe1317): SOS-response repressor and protease LexA (EC 3.4.21.88); guaA (lwe1316): Probable GMP synthase.
- dnaE. Site: AAACACGAACACACTTTCTTTTTT at -75 (score 5.8). Genes: dnaE (lwe1587): DNA polymerase III alpha subunit (EC 2.7.7.7).
- pcrA-ligA-yerH. Site: AAATAAGAACAAATGTTTGTATGG at -38 (score 5.8). Genes: pcrA (lwe1776): ATP-dependent DNA helicase UvrD/PcrA; ligA (lwe1775): DNA ligase (EC 6.5.1.2); yerH (lwe1774): Putative lipoprotein.
- lin1681-tag-lin1679. Site: AAAACAGAACATATGTTTTATGAT at -47 (score 5.1). Genes: lin1681 (lwe1656): Conserved hypothetical protein; tag (lwe1655): DNA-3-methyladenine glycosylase (EC 3.2.2.20); lin1679 (lwe1654): Putative carboxypeptidase.
